Organism: Bos taurus
Type: enzyme
General function: Secondary metabolites biosynthesis, transport and catabolism

## Associated metabolites
Sucrose

Protein: LGALS3 protein (gene LGALS3, UniProt A6QLZ0, BMDBP02010)